Ortholog: methylmalonyl-CoA mutase, C-terminal domain
KEGG ortholog K01849
Symbol: mcmA2
EC: 5.4.99.2

Reactions catalysed
  (R)-Methylmalonyl-CoA <=> Succinyl-CoA (R00833)

Pathways
  Valine, leucine and isoleucine degradation (map00280)
  Glyoxylate and dicarboxylate metabolism (map00630)
  Propanoate metabolism (map00640)
  Carbon fixation pathways in prokaryotes (map00720)
  Metabolic pathways (map01100)
  Microbial metabolism in diverse environments (map01120)
  Carbon metabolism (map01200)

Modules
  Hydroxypropionate-hydroxybutylate cycle (M00375)
  3-Hydroxypropionate bi-cycle (M00376)
  Propanoyl-CoA metabolism, propanoyl-CoA => succinyl-CoA (M00741)

Functional classification
  Enzymes > 5. Isomerases > 5.4  Intramolecular transferases > 5.4.99  Transferring other groups > 5.4.99.2  methylmalonyl-CoA mutase

Cross-references
  COG: COG2185
  GO: 0004494
